Organism: Rattus norvegicus
Source: CORUM
Cell line: brain
Purification: anti bait coimmunoprecipitation
Reference: PMID 15048131

Subunits (3):
- Kif3a (kinesin family member 3a): Kinesin-like protein KIF3A
- Prkcz (protein kinase C, zeta): Protein kinase C zeta type
- Pard3 (par-3 family cell polarity regulator): Partitioning defective 3 homolog

Complex: Par-3-KIF3A-PKC-zeta complex
Coimmunoprecipitation done with anti-PAR-3 or with anti-KIF3A yielded the same results.
Functions: cytoskeleton-dependent intracellular transport; anisotropic cell growth; neurogenesis; generation of neurons; axis specification; neuron differentiation
